# Kinetin
KEGG compound C08272
Also called: 6-Furfuryladenine

[Properties]
Formula: C10H9N5O
Exact mass: 215.0807
Mol weight: 215.21

[Cross-references]
CAS: 525-79-1
PubChem: 10471
KNApSAcK: C00001504
PDB-CCD: H35[PDBj]
NIKKAJI: J6.656G
